RHEA:46512: dihydroceramide fatty acyl 2-hydroxylase

Enzyme classification: EC 1.14.18.7, dihydroceramide fatty acyl 2-hydroxylase
Equation: an N-(1,2-saturated acyl)sphinganine + 2 Fe(II)-[cytochrome b5] + O2 + 2 H(+) = an N-[(2'R)-hydroxyacyl]sphinganine + 2 Fe(III)-[cytochrome b5] + H2O
Participants:
- an N-(1,2-saturated acyl)sphinganine [N-(1,2-saturated acyl)sphinganine]: CHEBI:86265; formula C20H40NO3R, charge 0; SMILES *CC(=O)N[C@@H](CO)[C@H](O)CCCCCCCCCCCCCCC
- O2 [dioxygen]: CHEBI:15379; formula O2, charge 0; SMILES O=O
- 2 x Fe(II)-[cytochrome b5]: GENERIC:10438; reactive part Fe(2+) (CHEBI:29033)
- 2 x H(+) [hydron]: CHEBI:15378; formula H, charge 1; SMILES [H+]
- an N-[(2'R)-hydroxyacyl]sphinganine [N-[(2R)-hydroxyacyl]sphinganine]: CHEBI:86266; formula C20H40NO4R, charge 0; SMILES *[C@@H](O)C(=O)N[C@@H](CO)[C@H](O)CCCCCCCCCCCCCCC
- H2O [water]: CHEBI:15377; formula H2O, charge 0; SMILES O
- 2 x Fe(III)-[cytochrome b5]: GENERIC:10439; reactive part Fe(3+) (CHEBI:29034)
Reaction SMILES (left to right): *CC(=O)N[C@@H](CO)[C@H](O)CCCCCCCCCCCCCCC.[Fe+2].[Fe+2].O=O.[H+].[H+]>>*[C@@H](O)C(=O)N[C@@H](CO)[C@H](O)CCCCCCCCCCCCCCC.[Fe+3].[Fe+3].[H]O[H]
Status: approved, chemically balanced.
Gene Ontology function: GO:0102771 dihydroceramide fatty acyl 2-hydroxylase activity
Cross-references: MetaCyc RXN-7796; KEGG R11003

Enzymes curated in Swiss-Prot (3 proteins, 2 organisms):
- Arabidopsis thaliana (Mouse-ear cress): FAH1, Dihydroceramide fatty acyl 2-hydroxylase FAH1 (O48916; experimental; PMID:22635113); FAH2, Dihydroceramide fatty acyl 2-hydroxylase FAH2 (Q9SUC5; experimental; PMID:22635113)
- Saccharomyces cerevisiae (strain ATCC 204508 / S288c) (Baker's yeast): SCS7, Ceramide very long chain fatty acid hydroxylase SCS7 (Q03529; curator inference; PMID:9368039)

Literature: PMID:19054355, PMID:22635113, PMID:22918503
